Organism: Enterococcus faecalis (strain ATCC 700802 / V583)

Sub-pathway: L-threonine from L-aspartate
Step 4 of 5: Homoserine kinase, gene thrB (EF_2420), UniProt Q831T0, EC 2.7.1.39
  L-homoserine + ATP = O-phospho-L-homoserine + ADP + H(+) [RHEA:13985]
  Location: Cytoplasm
  Evidence for the pathway: by sequence model

Pathway: L-threonine biosynthesis (amino-acid biosynthesis) in Enterococcus faecalis (strain ATCC 700802 / V583).
